SMIM10L1 (Homo sapiens): relations recorded in Comparative Toxicogenomics Database

SMIM10L1 is affected by aristolochic acid A [PMID 33212167]; bisphenol A [PMID 33391824]; doxorubicin [PMID 29803840]; formaldehyde [PMID 27664576]; gold molecular entity [PMID 34973136]; methylmercury chloride [PMID 28001369].